# RCR-type E3 ubiquitin transferase
KEGG ortholog K10693
Symbol: MYCBP2, PAM
EC: 2.3.2.33

Pathways
  Axon regeneration (map04361)

Functional classification
  KEGG Orthology (KO) > Brite Hierarchies > Protein families: genetic information processing > Ubiquitin system
  Enzymes > 2. Transferases > 2.3  Acyltransferases > 2.3.2  Aminoacyltransferases > 2.3.2.33  RCR-type E3 ubiquitin transferase
  Ubiquitin system > Ubiquitin ligases (E3) > Single Ring-finger type E3 > Other single Ring-finger type E3

Genes in model organisms
  Homo sapiens (human): MYCBP2
  Mus musculus (house mouse): Mycbp2
  Drosophila melanogaster (fruit fly): hiw
  Caenorhabditis elegans (nematode): rpm-1, F07B7.12
  Rattus norvegicus (rat): Mycbp2
  Danio rerio (zebrafish): mycbp2

References
  Holland S et al. The ubiquitin ligase MYCBP2 regulates transient receptor potential vanilloid receptor 1 (TRPV1) internalization through inhibition of p38 MAPK signaling. J Biol Chem 286:3671-80 (2011) doi:10.1074/jbc.M110.154765
  Han S et al. Pam (Protein associated with Myc) functions as an E3 ubiquitin ligase and regulates TSC/mTOR signaling. Cell Signal 20:1084-91 (2008) doi:10.1016/j.cellsig.2008.01.020
  Guo Q et al. Identification of a large Myc-binding protein that contains RCC1-like repeats. Proc Natl Acad Sci U S A 95:9172-7 (1998) PMID:9689053
